Kinetic measurements of one enzymatic reaction
Sorbus aucuparia: biphenyl synthase (EC 2.3.1.177), BIS1 (Q27Z07). Source: Biphenyl synthase, a novel type III polyketide synthase (PMID 17109150).
  - forward direction; recombinant; pH 7, 35 °C; concentration(unknown compound) 0.008 mg/ml, kcat 0.007167 s^-1, concentration(Benzoyl-CoA) 1.4e-07 to 2.1e-06 M, kcat/Km(Benzoyl-CoA) 1.018e+04 M^-1 s^-1, Km(Benzoyl-CoA) 7e-07 M
  - forward direction; recombinant; pH 7, 35 °C; concentration(unknown compound) 0.008 mg/ml, Km(Malonyl-CoA) 6.2e-06 M, concentration(Malonyl-CoA) 1.24e-06 to 1.86e-05 M

Reaction: 3 Malonyl-CoA + Benzoyl-CoA <-> 4 Coenzyme A + 4 CO2 + 3,5-Dihydroxybiphenyl (SABIO-RK)
KEGG Reaction: R09621
MetaNetX Reaction: MNXR113036
Rhea Reaction: 22293 22294 22295 22292
MetaCyc Reaction: 2.3.1.177-RXN